Curated chemical-gene interactions, Comparative Toxicogenomics Database
Organism: Oryctolagus cuniculus

The compound results in decreased expression of protein:
- BAX (PMID 16004787)

The compound results in increased expression of protein:
- BCL2 (PMID 16004787)

Compound: Propofol (MeSH D015742)
